Reaction: 1,2-Diacyl-sn-glycerol(16:1(9Z)/20:5(5Z,8Z,11Z,14Z,17Z)) + (6Z,9Z,12Z)-octadecatrienoyl-CoA = Triacylglycerol (16:1(9Z)/20:5(5Z,8Z,11Z,14Z,17Z)/18:3(6Z,9Z,12Z)) + CoA
Not balanced or not checked.
Compounds:
- 1,2-Diacyl-sn-glycerol(16:1(9Z)/20:5(5Z,8Z,11Z,14Z,17Z)) (MNXM1091529; biggM:12dgr1619Z205n3)
- (6Z,9Z,12Z)-octadecatrienoyl-CoA (MNXM1104071; chebi:57363), C39H60N7O17P3S, charge -4, SMILES CCCCC/C=C\C/C=C\C/C=C\CCCCC(=O)SCCNC(=O)CCNC(=O)[C@H](O)C(C)(C)COP(=O)([O-])OP(=O)([O-])OC[C@H]1O[C@@H](N2C=NC3=C2N=CN=C3N)[C@H](O)[C@@H]1OP(=O)([O-])[O-]
- Triacylglycerol (16:1(9Z)/20:5(5Z,8Z,11Z,14Z,17Z)/18:3(6Z,9Z,12Z)) (MNXM1094208; biggM:tag1619Z205n3183n6)
- CoA (MNXM727276; chebi:57287), C21H32N7O16P3S, charge -4, SMILES CC(C)(COP(=O)([O-])OP(=O)([O-])OC[C@H]1O[C@@H](N2C=NC3=C2N=CN=C3N)[C@H](O)[C@@H]1OP(=O)([O-])[O-])[C@@H](O)C(=O)NCCC(=O)NCCS

The same reaction in each source database:
- BiGG: Coenzyme A + Triacylglycerol (16:1(9Z)/20:5(5Z,8Z,11Z,14Z,17Z)/18:3(6Z,9Z,12Z)) = Gamma-linolenoyl-CoA + 1,2-Diacyl-sn-glycerol(16:1(9Z)/20:5(5Z,8Z,11Z,14Z,17Z))

Names: Acyl-CoA: diacylglycerol acyltransferase (16:1(9Z)/20:5(5Z,8Z,11Z,14Z,17Z)/18:3(6Z,9Z,12Z))

Source identifiers: BiGG ACOADAGAT_HDE_EPA_GLNA_c
MetaNetX MNXR154273
